calcium/calmodulin-dependent protein kinase kinase 2
KEGG ortholog K07359
Symbol: CAMKK2
EC: 2.7.11.17

Pathways
  Autophagy - animal (map04140)
  AMPK signaling pathway (map04152)
  Longevity regulating pathway (map04211)
  Adipocytokine signaling pathway (map04920)
  Oxytocin signaling pathway (map04921)
  Alcoholic liver disease (map04936)
  Alcoholism (map05034)

Functional classification
  KEGG Orthology (KO) > Brite Hierarchies > Protein families: metabolism > Protein kinases
  Enzymes > 2. Transferases > 2.7  Transferring phosphorus-containing groups > 2.7.11  Protein-serine/threonine kinases > 2.7.11.17  Ca2+/calmodulin-dependent protein kinase
  Protein kinases > Serine/threonine kinases: Other > CAMKK family

Genes in model organisms
  Homo sapiens (human): CAMKK2
  Mus musculus (house mouse): Camkk2
  Drosophila melanogaster (fruit fly): CG17698
  Rattus norvegicus (rat): Camkk1, Camkk2
  Danio rerio (zebrafish): camkk1b, camkk2

Cross-references
  GO: 0004683

References
  Ishikawa Y et al. Identification and characterization of novel components of a Ca2+/calmodulin-dependent protein kinase cascade in HeLa cells. FEBS Lett 550:57-63 (2003) doi:10.1016/S0014-5793(03)00817-2
